[N-acetylglucosamine-N-acetylmuramoyl-L-alanyl-D-glutamyl-L-lysyl-D-alanyl-D-alanine]2 diphospho-undecaprenyl (cpd23308) in ModelSEED biochemistry

formula C135H214N16O49P2, charge -6, mass 2910.0; SMILES CC(=O)N[C@H]1[C@H](O[C@H]2[C@H](O[C@H](C)C(=O)N[C@@H](C)C(=O)N[C@H](CCC(=O)N[C@@H](CCC[C@@H]([NH3+])C(=O)[O-])C(=O)N[C@H](C)C(=O)N[C@H](C)C(=O)[O-])C(=O)[O-])[C@@H](NC(C)=O)[C@@H](OP(=O)([O-])OP(=O)([O-])OC/C=C(/C)CC/C=C(/C)CC/C=C(/C)CC/C=C(/C)CC/C=C(/C)CC/C=C(/C)CC/C=C(/C)CC/C=C(/C)CC/C=C(\C)CC/C=C(\C)CCC=C(C)C)O[C@@H]2CO)O[C@H](CO)[C@@H](O[C@H]2O[C@H](CO)[C@@H](O[C@@H]3O[C@H](CO)[C@@H](O)[C@H](O)[C@H]3NC(C)=O)[C@H](O[C@H](C)C(=O)N[C@@H](C)C(=O)N[C@H](CCC(=O)N[C@@H](CCC[C@@H]([NH3+])C(=O)[O-])C(=O)N[C@H](C)C(=O)N[C@H](C)C(=O)[O-])C(=O)[O-])[C@H]2NC(C)=O)[C@@H]1O; InChIKey YCEYFMFATQTSRQ-CLOLGSKGSA-H

Synonyms: [N-acetylglucosamine-N-acetylmuramoyl-L-alanyl-gamma-D-glutamyl-meso-2,6-diaminopimeloyl-D-alanyl-D-alanine]2 diphospho-undecaprenyl; a peptidoglycan dimer (meso-diaminopimelate containing)

MetaCyc CPD-12231

Formed in:
- 2 GlcNAc-(1->4)-MurNAc-pentapeptide-diphosphoundecaprenol <=> H+ + Bactoprenyl diphosphate + [N-acetylglucosamine-N-acetylmuramoyl-L-alanyl-D-glutamyl-L-lysyl-D-alanyl-D-alanine]2 diphospho-undecaprenyl (rxn26334, EC 2.4.1.129)
Consumed in:
- 2 H2O + [N-acetylglucosamine-N-acetylmuramoyl-L-alanyl-D-glutamyl-L-lysyl-D-alanyl-D-alanine]2 diphospho-undecaprenyl => 2 D-Alanine + Bactoprenyl diphosphate + a peptidoglycan with D,D cross-links (meso-diaminopimelate containing) (rxn21618, EC 3.4.16.4)
- 2 [N-acetylglucosamine-N-acetylmuramoyl-L-alanyl-D-glutamyl-L-lysyl-D-alanyl-D-alanine]2 diphospho-undecaprenyl => D-Alanine + a peptidoglycan with D,D cross-links (meso-diaminopimelate containing) (rxn44297)